Reaction: H2O + Temocillin <-> Substituted beta-amino acid (SABIO-RK)
MetaNetX Reaction: MNXR129550

Aeromonas hydrophila: beta-lactamase (EC 3.5.2.6).
  H2O + Temocillin => Substituted beta-amino acid; rate law Michaelis-Menten; recombinant; pH 6.5, 30 °C; Km(Temocillin) 6.5e-05 ± 5e-06 M, kcat 1.75 s^-1, kcat/Km(Temocillin) 2.7e+04 M^-1 s^-1
Stenotrophomonas maltophilia: beta-lactamase (EC 3.5.2.6).
  H2O + Temocillin => Substituted beta-amino acid; rate law Michaelis-Menten; pH 6.5, 30 °C; kcat 135 s^-1, Km(Temocillin) 0.000155 ± 5e-06 M, kcat/Km(Temocillin) 1.2e+06 M^-1 s^-1